A pathway curated in 237 organisms.

Sub-pathway: L-homocysteine from S-adenosyl-L-homocysteine
Step 1 of 1:
- Adenosylhomocysteinase (EC 3.13.2.1), 234 proteins: S-adenosyl-L-homocysteine + H2O = L-homocysteine + adenosine
- Adenosylhomocysteinase 1 (EC 3.13.2.1), 2 proteins: S-adenosyl-L-homocysteine + H2O = L-homocysteine + adenosine
- Adenosylhomocysteinase 2 (EC 3.13.2.1), 2 proteins: S-adenosyl-L-homocysteine + H2O = L-homocysteine + adenosine
- Adenosylhomocysteinase A (EC 3.13.2.1), 1 protein: S-adenosyl-L-homocysteine + H2O = L-homocysteine + adenosine
- Adenosylhomocysteinase B (EC 3.13.2.1), 1 protein: S-adenosyl-L-homocysteine + H2O = L-homocysteine + adenosine

Pathway: L-homocysteine biosynthesis (amino-acid biosynthesis).
